Reaction catalysed:
- 2-glutathionyl-2-methylbut-3-en-1-ol + 2 NAD(+) + H2O = 2-glutathionyl-2-methylbut-3-enoate + 2 NADH + 3 H(+)
Rhea reactions: 2-glutathionyl-2-methylbut-3-en-1-ol + 2 NAD(+) + H2O = 2-glutathionyl-2-methylbut-3-enoate + 2 NADH + 3 H(+) (RHEA:12156)

Swiss-Prot proteins (1 in 1 organisms):
- Rhodococcus sp. (strain AD45): isoH (Q9RBP5)

This is EC 1.1.1.398, 2-glutathionyl-2-methylbut-3-en-1-ol dehydrogenase.
Other names: 4-hydroxy-3-glutathionyl-3-methylbut-1-ene dehydrogenase
Class: Oxidoreductases (EC 1.-.-.-) > Acting on the CH-OH group of donors (EC 1.1.-.-) > With NAD(+) or NADP(+) as acceptor (EC 1.1.1.-)
Comments:
- The enzyme, characterized from the bacterium Rhodococcus sp. AD45, is involved in isoprene degradation.
